Regulon: MhqR regulon
Species: Bacillus amyloliquefaciens FZB42
Database: RegPrecise 3
Biological process: 2-Methylhydroquinone and catechol resistance
Regulator family: MarR
Regulator locus tag: RBAM_013430
Regulog: MhqR - Bacillales
Regulator type: Transcription factor
Regulation mode: repressor
Size: 7 genes in 4 operons
Method: comparative genomics reconstruction; positions are relative to the first gene's start codon

Regulated operons:
Operon azoR2
  Site: TATACTGATTTCGAGATA at -137 (score 5.6)
  azoR2 (RBAM_030720): FMN-dependent NADH-azoreductase
Operon mhqA
  Site: TATCTCGAAATCGAGATA at -38 (score 6.6)
  mhqA (RBAM_012720): Lactoylglutathione lyase
Operon mhqE-mhqD
  Site: TATCTCGAAATCAAGATA at -34 (score 6.4)
  mhqE (RBAM_019330): Glyoxalase/bleomycin resistance protein/dioxygenase
  mhqD (RBAM_019320): Carboxylesterase (EC 3.1.1.1)
Operon mhqN-mhqO-mhqP
  Sites: TATCTCGAATTCAAGATT at -178 (score 6.3); TATCTCGAATTCGAGATA at -35 (score 6.8)
  mhqN (RBAM_002870): Oxygen-insensitive NAD(P)H nitroreductase (EC 1.-.-.-) / Dihydropteridine reductase (EC 1.5.1.34)
  mhqO (RBAM_002880): Lactoylglutathione lyase
  mhqP (RBAM_002890): Putative membrane bound oxidoreductase
